Relations of Homo sapiens JPT2 in Comparative Toxicogenomics Database, through Pathway Commons
This database curates links between chemicals and genes. Its gene-to-gene pairs are inferred by rule, often only because both genes are linked to the same chemical, so the cited papers may not show a direct effect.

JPT2 has its expression controlled by FGF2 [PMID 37664457]; NOG [PMID 27188386].
JPT2 has its state changed by ADIPOQ [PMID 19081562, 27156127]; AKR1C3 [PMID 19010312, 20036328, 27156127]; BMP15 [PMID 22366471, 27156127]; BMP2 [PMID 23313114, 27156127]; CGA [PMID 19501113, 20378682, 22451503, 27156127]; CGB3 [PMID 8263139, 18191855, 19368227, 20130263, 22429990, 22461451 and 2 more]; CGB5 [PMID 8263139, 18191855, 19368227, 20130263, 22429990, 22461451 and 2 more]; CGB8 [PMID 8263139, 18191855, 19368227, 20130263, 22429990, 22461451 and 2 more]; COMT [PMID 15288375, 27156127]; CYP19A1 [PMID 9435150, 16024248, 16030167, 16054388, 16569475, 21259292 and 4 more]; CYP1A1 [PMID 27156127, 31374317]; CYP2C19 [PMID 9714305, 27156127]; ESR1 [PMID 16061840, 27156127]; ESRRA [PMID 20351196, 27156127]; FGF8 [PMID 27156127]; FGF9 [PMID 22798350, 27156127]; FSHB [PMID 8263139, 17028438, 18535249, 19081562, 19501113, 22067323 and 12 more]; GDF9 [PMID 22366471, 27156127]; HSD17B1 [PMID 16054388, 18855374, 27156127]; HSD17B12 [PMID 16166196, 17280614, 17641292, 27156127]; HSD17B2 [PMID 16054388, 27156127]; HSD17B4 [PMID 16054388, 27156127]; HSD17B7 [PMID 16054388, 27156127]; IGF1 [PMID 17656051, 19081562, 21239528, 21315524, 22798350, 23152920 and 2 more]; IGF2 [PMID 24055520, 27156127].
JPT2 has its state changed by LHB [PMID 8263139, 19394185, 23433069, 27156127]; NAMPT [PMID 23315983, 27156127]; OGA; PRL [PMID 2943108, 12650681, 27156127]; SULT1E1 [PMID 27156127]; TGFB1 [PMID 18635743, 27156127]; TNF [PMID 16030167, 27156127].
JPT2 is affected by 17beta-estradiol [PMID 27156127]; Arsenic [PMID 25304211]; Copper [PMID 20971185]; Cuprizon [PMID 34122009]; FR900359 [PMID 37730182]; Lactic Acid [PMID 30851411]; N(alpha)-methyl-L-tryptophan [PMID 31054353]; aflatoxin B1 [PMID 27153756]; benzatropine [PMID 34122009]; bisphenol A [PMID 20678512, 25181051, 33243503, 37567409]; carbamazepine [PMID 25979313]; cyclosporin A [PMID 25562108]; diazinon [PMID 22964155]; dorsomorphin [PMID 27188386]; doxorubicin [PMID 29803840]; enzyme inhibitor [PMID 23301498]; ivermectin [PMID 32959892]; lead(0) [PMID 28903495]; methotrexate [PMID 24449571]; quercitrin [PMID 25193878]; ribonucleotide; sunitinib [PMID 31533062]; tert-butyl hydroperoxide [PMID 15336504]; tetrahydropalmatine [PMID 20109541]; torcetrapib [PMID 23228038].
JPT2 is affected by trichostatin A [PMID 24935251, 26272509, 27188386]; valproic acid [PMID 25979313, 26272509, 27188386].
JPT2 is in a complex with ESR1.